Organism: Homo sapiens
Assembly: Heterotrimer

Components:
THPO (Thrombopoietin, UniProt P40225), 1 copy
MPL (Thrombopoietin receptor, UniProt P40238), 2 copies

Disease: A rare inherited bone marrow failure syndrome, in which the cause of the disease is a variation in the MPL gene. It is characterized by an isolated and severe decrease in the number of platelets and megakaryocytes during the first years of life that develops into bone marrow failure with pancytopenia later in childhood. [MONDO:0800452]; Familial thrombocytosis in which the cause of the disease is a mutation in the MPL gene [MONDO:0011173].; Myelofibrosis with myeloid metaplasia is a myeloproliferative disease with annual incidence of approximately 1 case per 100,000 individuals and age at diagnosis around 60 (an increased prevalence is noted in Ashkenazi Jews). Clinical manifestations depend on the type of blood cell affected and may include anemia, pallor, splenomegaly, hypermetabolic state, petechiae, ecchymosis, bleeding, lymphadenopathy, hepatomegaly, portal hypertension [EFO:0002430].; A chronic myeloproliferative neoplasm that involves primarily the megakaryocytic lineage. It is characterized by sustained thrombocytosis in the blood, increased numbers of large, mature megakaryocytes in the bone marrow, and episodes of thrombosis and/or hemorrhage. (WHO, 2008) [EFO:0000479]; An autoimmune disorder in which the number of circulating platelets is reduced due to their antibody-mediated destruction. ITP is a diagnosis of exclusion and is heterogeneous in origin [EFO:0007160]
Reactome: R-NUL-443935
PDB structures: 8G04
EMDB maps: EMD-29644
Evidence: physical interaction evidence used in manual assertion (ECO:0000353); intact:EBI-64045613
References: PMID 37633268, PMID 32029621

Complex: Thrombopoietin receptor-ligand complex
Complex Portal accession: CPX-26530
Also called: Thrombopoietin-MPL receptor complex

Class I cytokine receptor-ligand complex essential for hematopoietic stem cell maintenance and the primary driver of megakaryocyte differentiation and platelet production. Signal transduction is initiated by associated Janus kinase (JAK) proteins.

Properties: THPO drives homodimerization of the monomeric MPL chains. The n-terminal region of MPL recognises THPO and the cytokine bridges these domains, which form a Y-shaped fork, across the 2 receptor molecules.

Gene Ontology: thrombopoietin-mediated signaling pathway (GO:0038163); thrombopoietin receptor activity (GO:0038164); receptor complex (GO:0043235); regulation of hemopoiesis (GO:1903706)